Fructose
Oryctolagus cuniculus, Comparative Toxicogenomics Database, MeSH D005632

Interactions in context:
- Galactose inhibits the reaction [SLC2A5 protein results in increased transport of Fructose] (PMID 7980458)
- Glucose inhibits the reaction [SLC2A5 protein results in increased transport of Fructose] (PMID 7980458)
- SLC2A5 protein results in increased transport of Fructose (PMID 7980458)
